Nandrolone
Xenopus laevis, Comparative Toxicogenomics Database, MeSH D009277

Effects on cell and tissue processes:
- Nandrolone affects positive regulation of oocyte maturation, in Oocytes (PMID 24362045)
